One subsystem of iECSE_1348, a genome-scale metabolic model of Escherichia coli SE11: 11 reactions and 38 genes.

reaction | equation | compartment | EC | gene rule | PMID
Acetate kinase | Acetate + ATP <=> Acetyl phosphate + ADP | cytosol | 2.7.2.15, 2.7.2.1 | ECSE_3399 or ECSE_2554 or ECSE_2024 | -
Phosphotransacetylase | Acetyl-CoA + Phosphate <=> Acetyl phosphate + CoA | cytosol | 2.3.1.8 | ECSE_2555 or ECSE_2739 | -
Acetyl-CoA synthetase | Acetate + ATP + CoA => Acetyl-CoA + AMP + Diphosphate | cytosol | 6.2.1.1 | ECSE_4364 | -
Acetaldehyde dehydrogenase (acetylating) | Acetaldehyde + CoA + NAD+ <=> Acetyl-CoA + H+ + NADH | cytosol | 1.2.1.10 | ECSE_0376 or ECSE_1289 | -
Pyruvate synthase | CoA + 2 Flavodoxin semi oxidized + Pyruvate <=> Acetyl-CoA + CO2 + 2 Flavodoxin reduced + H+ | cytosol | - | (ECSE_0746 and ECSE_1461) or (ECSE_3158 and ECSE_1461) | -
Alcohol dehydrogenase (ethanol) | Ethanol + NAD+ <=> Acetaldehyde + H+ + NADH | cytosol | 1.1.1.71, 1.1.1.1 | ECSE_1567 or ECSE_1289 or ECSE_0381 | -
D-lactate dehydrogenase | D-Lactate + NAD+ <=> H+ + NADH + Pyruvate | cytosol | 1.1.1.28 | ECSE_2401 or ECSE_1465 | -
Pyruvate formate lyase | CoA + Pyruvate => Acetyl-CoA + Formate | cytosol | 2.3.1.54 | (ECSE_0961 and ECSE_0962) or (ECSE_0961 and ECSE_3398) or (ECSE_4244 and ECSE_4245) or ((ECSE_0961 and ECSE_0962) and ECSE_2868) | -
Formate-hydrogen lyase | Formate + H+ => CO2 + Hydrogen | cytosol | - | (ECSE_4375 and (ECSE_2765 and ECSE_2766 and ECSE_2767 and ECSE_2769 and ECSE_2770 and ECSE_2771 and ECSE_2772 and ECSE_2773 and ECSE_2774 and ECSE_2775)) or (ECSE_4375 and (ECSE_2967 and ECSE_2968 and ECSE_2772 and ECSE_2970 and ECSE_2971 and ECSE_2972)) | - Closed in the default model.
Pyruvate flavodoxin oxidoreductase | CoA + Flavodoxin (oxidized) - obsolete + H+ + Pyruvate => Acetyl-CoA + CO2 + Flavodoxin (reduced) - obsolete | cytosol | 1.2.7.-, 1.2.7.1 | (ECSE_0746 and ECSE_1461) or (ECSE_3158 and ECSE_1461) | -
Oxaloacetate decarboxylase | H+ + Oxaloacetate => CO2 + Pyruvate | cytosol | 4.1.1.3, 1.1.1.38, 1.1.1.40 | ECSE_2025 | -

Subsystem: Pyruvate Metabolism